High-throughput cluster 121
Organism: Saccharomyces cerevisiae S288C
Source: YHTP2008, clusters from affinity purification and mass spectrometry

Subunits:
- COX4
- COX5A
- COX6
- COX9

Related known complex: Cytochrome c oxidase (complex IV)